Reactions and enzymes of one metabolic pathway
1. GDP-glucose + 3-phospho-D-glycerate = GDP + 2-O-(alpha-D-glucopyranosyl)-3-phospho-D-glycerate
   enzyme: glucosyl-3-phosphoglycerate synthase (EC 2.4.1.266)
   note: The enzyme is involved in biosynthesis of 2-(α-D-glucopyranosyl)-D-glycerate via the two-step pathway in which glucosyl-3-phosphoglycerate synthase catalyses the conversion of |FRAME: GDP-D-GLUCOSE| and |FRAME: G3P| into |FRAME: CPD-9189|, which is then converted to |FRAME: CPD-9190| by (|FRAME: RXN-8852 "EC 3.1.3.-"|), glucosyl-3-phosphoglycerate phosphatase. The activity is dependent on divalent cations (Mn2+, Co2+, or Mg2+). The enzyme from |FRAME: TAX-309805| shows moderate flexibility on the sugar donor concerning the nucleotide moiety (UDP-glucose, ADP-glucose, GDP-glucose) but is strictly specific for glucose. The enzyme is also strictly specific for 3-phospho-D-glycerate as acceptor |CITS: [17189358]|. The enzyme from |FRAME: TAX-29291| is strictly specific for GDP-glucose and 3-phospho-D-glycerate |CITS: [16428406]|. This enzyme catalyses the first glucosylation step in methylglucose lipopolysaccharide biosynthesis in mycobacteria |CITS: [19015727][19052364]|.; natural substrates
   ids: MetaCyc RXN-12038; BRENDA BS410833
2. 2-O-(alpha-D-glucopyranosyl)-3-phospho-D-glycerate + H2O = 2-O-(alpha-D-glucopyranosyl)-D-glycerate + phosphate
   enzyme: glucosyl-3-phosphoglycerate phosphatase (EC 3.1.3.85)
   note: natural substrates
   ids: MetaCyc RXN-8852; BRENDA BR49486
Gene names in square brackets are Swiss-Prot proteins with that EC number.

Pathway: glucosylglycerate biosynthesis I (MetaCyc pathway; reactions matched in BKMS-react)